penconazole
Danio rerio, Comparative Toxicogenomics Database, MeSH C087058

Penconazole results in decreased expression of mRNA:
- ache, bdnf, gfap, htr1ab, htr1b, htr5aa, nes, nr4a2b (PMID 32892009)

Penconazole results in increased expression of mRNA:
- gap43, manf (PMID 32892009)

Penconazole results in decreased activity of protein:
- ache (PMID 32892009)

Effects on cell and tissue processes:
- penconazole results in increased musculoskeletal movement, in Embryo, Nonmammalian (PMID 32892009)
- penconazole results in increased negative regulation of heart rate, in Embryo, Nonmammalian (PMID 32892009)
- penconazole results in decreased neurotransmitter metabolic process, in Tissues (PMID 32892009)
- [penconazole results in decreased neurotransmitter metabolic process] which results in decreased abundance of Dopamine, in Tissues (PMID 32892009)
- [penconazole results in decreased neurotransmitter metabolic process] which results in decreased abundance of Serotonin, in Tissues (PMID 32892009)
- penconazole results in decreased swimming behavior (PMID 32892009)
